Disease: X-linked lymphoproliferative syndrome
KEGG disease H01969
Also called: Duncan disease
Category: Primary immunodeficiency

The X-linked lymphoproliferative syndrome (XLP) is a rare, inherited immunodeficiency that is characterized by lymphohystiocytosis, hypogammaglobulinaemia and lymphomas, and that usually develops in response to infection with Epstein-Barr virus (EBV). Mutations in the SH2D1A/SAP gene, a signalling adaptor molecule, underlie 60% of cases of familial XLP. Recently, mutations in the XIAP gene have been identified in patients with XLP.

Genes:
- (XLP1) SH2D1A (SH2 domain containing 1A)
- (XLP2) XIAP (X-linked inhibitor of apoptosis)

Pathogens:
- Human herpesvirus 4 (Epstein-Barr virus)

Pathways:
- TNF signaling pathway (hsa04668)
- Necroptosis (hsa04217)
- IGSF CAM signaling (hsa04517)

Networks:
- TNF signaling (nt06516)
- Necroptosis (nt06527)
- IgSF CAM signaling (nt06546)

Parent group:
- Lymphoproliferative syndrome
- Other well-defined immunodeficiency syndromes
- Primary immunodeficiency disease

Classification:
- Human diseases in ICD-11 classification > 04 Diseases of the immune system > Primary immunodeficiencies > 4A01  Primary immunodeficiencies due to disorders of adaptive immunity
- Pathway-based classification of diseases > Signal transduction > nt06516  TNF signaling
- Pathway-based classification of diseases > Cellular processes > nt06546  IgSF CAM signaling
- Pathway-based classification of diseases > Cellular processes > nt06527  Necroptosis

Cross-references:
- ICD-11: 4A01.22
- MeSH: D008232
- OMIM: 308240 300635

References:
- Booth C et al. X-linked lymphoproliferative disease due to SAP/SH2D1A deficiency: a multicenter study on the manifestations, management and outcome of the disease. Blood 117:53-62 (2011) PMID:20926771 [XLP1]
- Brandau O et al. Epstein-Barr virus-negative boys with non-Hodgkin lymphoma are mutated in the SH2D1A gene, as are patients with X-linked lymphoproliferative disease (XLP). Hum Mol Genet 8:2407-13 (1999) PMID:10556288 [XLP1]
- Rigaud S et al. XIAP deficiency in humans causes an X-linked lymphoproliferative syndrome. Nature 444:110-4 (2006) PMID:17080092 [XLP2]
